MNXR113473: 3-O-alpha-D-glucopyranosyl-L-rhamnopyranose:phosphate beta-D-glucosyltransferase

Reaction: beta-D-glucose 1-phosphate + L-rhamnopyranose = 3-O-alpha-D-glucosyl-L-rhamnose + phosphate
Mass and charge balanced.
EC numbers: 2.4.1.-; 2.4.1.282 (3-O-alpha-D-glucosyl-L-rhamnose phosphorylase)

The same reaction in each source database:
- KEGG R10098 (3-O-alpha-D-glucopyranosyl-L-rhamnopyranose:phosphate beta-D-glucosyltransferase): 3-O-alpha-D-Glucopyranosyl-L-rhamnopyranose + Orthophosphate <=> L-Rhamnose + beta-D-Glucose 1-phosphate
- MetaCyc RXN-13075: alpha-D-glucosyl-(1->3)-L-rhamnose + phosphate <=> L-rhamnopyranose + beta-D-glucopyranose 1-phosphate
- Rhea 34207: 3-O-alpha-D-glucosyl-L-rhamnose + phosphate = beta-D-glucose 1-phosphate + L-rhamnopyranose
- ModelSEED rxn23363 (3-O-alpha-D-glucosyl-L-rhamnose phosphorylase; 3-O-alpha-D-glucopyranosyl-L-rhamnopyranose:phosphate beta-D-glucosyltransferase; RXN-13075.c): Phosphate + 3-O-alpha-D-glucopyranosyl-L-rhamnopyranose = L-Rhamnose + beta-D-Glucose 1-phosphate
- ModelSEED rxn40002 (3-O-alpha-D-glucopyranosyl-L-rhamnopyranose:phosphate beta-D-glucosyltransferase): Phosphate + 3-O-alpha-D-glucopyranosyl-L-rhamnopyranose = L-Rhamnose + beta-D-Glucose 1-phosphate
